Organism: Homo sapiens

Regulation collected from pathway and interaction resources:
BIRC2 (Baculoviral IAP repeat-containing protein 2) inhibits [this gene product] [SIGNOR; PMID 26668314]
EGFR (Epidermal growth factor receptor) inhibits [this gene product] [KEGG, SPIKE; PMID 17145710]
MYC (Myc proto-oncogene protein) activates [this gene product] [SPIKE; PMID 17093053]
PPM1H (Protein phosphatase 1H) acts on [this gene product] [DEPOD; PMID 18059182]
Signalling regulators without a cited paper, each activates [this gene product]: AFDN, AMBP, HRC, PTK2, PTPN6, PTPRJ, PTPRM, RAD21 [KEGG]
Signalling regulators without a cited paper, each inhibits [this gene product]: FER, FYN, MET, SLK, SYNM, YES1 [KEGG]
ESR1 (Estrogen receptor) regulates transcription of [this gene product] [HTRIdb; PMID 18414489]
Transcription factors without a cited paper, each regulates transcription of [this gene product]: E2F4 [PAZAR, RegNetwork, TRED, DoRothEA confidence A]
Binding partners, no direction known: CFTR [HINT, SPIKE; PMID 17110338, 29924966, 17145710]; HNRNPL [HPRD, SPIKE; PMID 16169070]; KPNA6 [HPRD, SPIKE; PMID 10523667, 16713569]; MAPK6 [SPIKE; PMID 20936779]; PPP5C [HPRD, SPIKE; PMID 16169070]; RAN [HPRD, SPIKE; PMID 9323134, 17145710]; RPL22 [HPRD, SPIKE; PMID 16169070]; YWHAG [DOMINO, HPRD, SPIKE; PMID 15324660]

Intercellular roles and location: extracellular, intracellular

Target: CSE1L
Identifier: P55060
Protein name: Exportin-2